Organism: Dinoroseobacter shibae (strain DSM 16493 / NCIMB 14021 / DFL 12)

Sub-pathway: L-leucine from 3-methyl-2-oxobutanoate
Step 2 of 4: 3-isopropylmalate dehydratase large subunit, gene leuC (Dshi_0085), UniProt A8LKJ1, EC 4.2.1.33
  (2R,3S)-3-isopropylmalate = (2S)-2-isopropylmalate [RHEA:32287]
  Cofactors: [4Fe-4S] cluster
  Evidence for the pathway: by sequence model
Step 2 of 4: 3-isopropylmalate dehydratase small subunit, gene leuD (Dshi_0083), UniProt A8LKI9, EC 4.2.1.33
  (2R,3S)-3-isopropylmalate = (2S)-2-isopropylmalate [RHEA:32287]
  Evidence for the pathway: by sequence model

Pathway: L-leucine biosynthesis (amino-acid biosynthesis) in Dinoroseobacter shibae (strain DSM 16493 / NCIMB 14021 / DFL 12).
